Pathway figure: Production and elimination of ROS
Paper: ROS-scavenging nanomaterials as emerging tools for bone tissue regeneration: A comprehensive review of recent progress. Wanzhuo He, et al. Acta Pharm Sin B. 2025 Dec;15(12). PMC12750179, F1
Text mining of the figure suggests these Homo sapiens genes: LOX, CAT, KEAP1, SOD2, SOD1

Caption: Production and elimination of ROS. (A) ROS are produced through several cellular processes, including mitochondrial electron transport chains (ETC), NADPH oxidases (NOX), endoplasmic reticulum (ER) stress, Fenton reactions, and enzymatic reactions in peroxisomes. The generated ROS mainly include superoxide anions (O2-), hydrogen peroxide (H2O2), and hydroxyl radicals (OH·). (B) ROS are eliminated via endogenous antioxidant systems, including enzymatic antioxidants such as catalase (CAT), superoxide dismutases (SOD1 and SOD2), thioredoxin reductase (TrxR), and glutathione peroxidase (GPx), as well as low-molecular-weight scavengers like vitamins, flavonoids, and coenzyme Q (CoQ). The Nrf2/Keap1 pathway is activated in response to oxidative stress, resulting in the expression of antioxidant proteins that contribute to cellular defense against ROS-induced damage. These systems work in concert to maintain cellular homeostasis and prevent oxidative damage. AQP, aquaporin; CIC-3, cytochrome c oxidase subunit III; RAC, ras-related C3 botulinum toxin substrate; Phox, phagocytic oxidase; TNFα, tumor necrosis factor α; ETC, electron transport chain; XOs, xanthine oxidases; CYPs, cytochrome P450s; LOXs, lipoxygenases; Prx, peroxiredoxin; GSH, glutathione; GSSG, oxidized glutathione; GR, glutathione reductase; NF-κB, nuclear factor κB; Nrf2, nuclear factor erythroid 2-related factor 2; ARE, antioxidant response element; Keap1, Kelch-Like ECH-Associated Protein 1; Ub, ubiquitin; NQO1, NAD(P)H quinone oxidoreductase 1; HO-1, heme oxygenase-1; GSTs, glutathione S-transferases
